MNXR175420: Ecdysone,hydrogen-donor:oxygen oxidoreductase (20-hydroxylating)

Reaction: a reduced two electron carrier + ecdysone + O2 = 20-hydroxyecdysone + Acceptor + H2O
Not balanced or not checked.
Compounds:
- a reduced two electron carrier (MNXM36; metacycM:Donor-H2), H4*, charge 0, SMILES [H][*]([H])([H])[H]
- ecdysone (MNXM727021; chebi:16688), C27H44O6, charge 0, SMILES C[C@H]([C@H](O)CCC(C)(C)O)[C@H]1CC[C@@]2(O)C3=CC(=O)[C@@H]4C[C@@H](O)[C@@H](O)C[C@]4(C)[C@H]3CC[C@]12C
- O2 (MNXM735438; chebi:15379), O2, charge 0, SMILES O=O
- 20-hydroxyecdysone (MNXM733386; metacycM:CPD-276), C27H44O7, charge 0, SMILES CC(C)(O)CC[C@@H](O)C(C)(O)[C@H]1CC[C@@]2(O)C3=CC(=O)[C@@H]4C[C@@H](O)[C@@H](O)C[C@]4(C)[C@H]3CC[C@]12C
- Acceptor (MNXM8975; keggC:C00028)
- H2O (WATER; mnx:WATER), H2O, charge 0, SMILES [H]O[H]
EC numbers: 1.14.99.22 (ecdysone 20-monooxygenase)

The same reaction in each source database:
- ModelSEED rxn19647 (Ecdysone,hydrogen-donor:oxygen oxidoreductase (20-hydroxylating); ECDYSONE-20-MONOOXYGENASE-RXN.c; alpha-ecdysone C-20 hydroxylase; ecdysone 20-hydroxylase; ecdysone 20-monooxygenase): O2 + Ecdysone + Donor-H2 = H2O + 20-Hydroxyecdysone + Acceptor
